MNXR116771: mycoredoxin

Reaction: a [mycoredoxin]-L-cysteine + 2 H(+) + arseno-mycothiol = S-mycothiol-L-cysteine residue + arsenous acid
Mass and charge balanced.
EC numbers: 1.20.4.3 (mycoredoxin)

The same reaction in each source database:
- MetaCyc RXN-11189: mycothiol-arsenate conjugate + a [mycoredoxin]-L-cysteine + 2 H+ => a [mycoredoxin] mycothiolyl-S-S-L-cysteine disulfide + arsenous acid
